# Module M22: phosphoenolpyruvate-dependent sugar phosphotransferase system

Organism: Bacillus subtilis subsp. subtilis str. 168
Source: Abasy Atlas
Method: natural decomposition of the regulatory network into locally independent modules

Genes:
- licA: PTS system lichenan transporter subunit IIA
- licB: PTS system lichenan transporter subunit IIB
- licC: PTS system lichenan transporter subunit IIC
- licH: 6-phospho-beta-glucosidase
- licR: licABCH operon regulator

Enriched processes: phosphoenolpyruvate-dependent sugar phosphotransferase system (GO:0009401, q = 9.9e-06)
